KSR1 (Homo sapiens): relations recorded in Comparative Toxicogenomics Database
Gene-to-gene relations here were derived automatically, often by joining two papers through a shared chemical. They need not mean that one gene acts on the other.

KSR1 has its expression controlled by NOG [PMID 27188386].
KSR1 has its state changed by AQP7 [PMID 11972053, 32406909]; AQP9 [PMID 11972053, 19341753, 32406909]; AS3MT [PMID 28537708, 32406909]; CTSL [PMID 23968587, 32406909]; GSTO1 [PMID 16930657, 32406909]; PNP [PMID 12928150, 19248796, 32406909]; SLCO1B1 [PMID 16479312, 32406909].
KSR1 is affected by 17beta-estradiol [PMID 23094148, 31614463]; Aflatoxin B2 alpha [PMID 30157460]; CGP 52608 [PMID 28238834]; FR900359 [PMID 37730182]; aflatoxin B1 [PMID 30157460]; all-trans-retinoic acid [PMID 33167477]; aristolochic acid A [PMID 33212167]; arsenite(3-) [PMID 32406909]; benzo[a]pyrene [PMID 27901495, 30157460]; benzo[e]pyrene [PMID 30157460]; cadmium dichloride [PMID 32512071]; caffeine [PMID 35688186]; calcitriol [PMID 16002434]; cisplatin [PMID 27392435]; clothianidin [PMID 31626844]; crocidolite asbestos [PMID 17331233]; dicrotophos [PMID 28302478]; dorsomorphin [PMID 27188386]; doxorubicin [PMID 29803840]; formaldehyde [PMID 23649840]; leflunomide [PMID 28988120]; methapyrilene [PMID 30157460]; methotrexate [PMID 24449571]; paracetamol [PMID 29067470]; phenylmercury acetate [PMID 26272509, 27188386].
KSR1 is affected by quercetin [PMID 27514524]; silicon dioxide [PMID 25895662]; sunitinib [PMID 31533062]; trichostatin A [PMID 28542535]; valproic acid [PMID 23179753, 29154799].
KSR1 is in a complex with G3BP1; RORA.